Protein: AKAP8 (A-kinase anchoring protein 8)
Species: Homo sapiens
Database: PhosphoSitePlus regulatory sites
Protein type: Adaptor/scaffold; Cell cycle regulation; Mitochondrial; RNA-binding
UniProt: O43823

Modified sites with a known effect (11):
- Y51 phosphorylation: SVTTGATySYGPASW | function: molecular association, regulation | note: Phenylalanine mutants inhibited dissociation from nuclear structures;  structural chromatin changes | PMID 25770215
- Y53 phosphorylation: TTGATYSyGPASWEA | function: molecular association, regulation | note: Phenylalanine mutants inhibited dissociation from nuclear structures;  structural chromatin changes | PMID 25770215
- Y80 phosphorylation: PAMHMASyGPEPCTD | function: molecular association, regulation | note: Phenylalanine mutants inhibited dissociation from nuclear structures;  structural chromatin changes | PMID 25770215
- Y146 phosphorylation: CLPEHNPyRPSYSYD | function: molecular association, regulation | note: Phenylalanine mutants inhibited dissociation from nuclear structures;  structural chromatin changes | PMID 25770215
- Y150 phosphorylation: HNPYRPSySYDYEFD | function: molecular association, regulation | note: Phenylalanine mutants inhibited dissociation from nuclear structures;  structural chromatin changes | PMID 25770215
- Y152 phosphorylation: PYRPSYSyDYEFDLG | function: molecular association, regulation | note: Phenylalanine mutants inhibited dissociation from nuclear structures;  structural chromatin changes | PMID 25770215
- Y154 phosphorylation: RPSYSYDyEFDLGSD | function: molecular association, regulation | note: Phenylalanine mutants inhibited dissociation from nuclear structures;  structural chromatin changes | PMID 25770215
- Y170 phosphorylation: NGSFGGQySECRDPA | function: molecular association, regulation | note: Phenylalanine mutants inhibited dissociation from nuclear structures;  structural chromatin changes | PMID 25770215
- Y311 phosphorylation: KRKQFQLyEEPDTKL | function: molecular association, regulation | note: Phenylalanine mutants inhibited dissociation from nuclear structures;  structural chromatin changes | PMID 25770215
- Y436 phosphorylation: TVEFLQEyIVNRNKK | domain AKAP95 | function: molecular association, regulation | note: Phenylalanine mutants inhibited dissociation from nuclear structures;  structural chromatin changes | PMID 25770215
- Y539 phosphorylation: IVKMLEKyLKGEDPF | domain AKAP95 | function: molecular association, regulation | note: Phenylalanine mutants inhibited dissociation from nuclear structures;  structural chromatin changes | PMID 25770215
